Candidate Homo sapiens genes, from OCR of the figure and alias matching: TLR5, CRK, MAPK14, MAPK1, AIMP2, GRAP2, AHSA1, POLDIP2, MAPK11, MAPK12, MAPK13, NFKB1, TMPRSS2

Caption: Schematic illustrating the results. P. aeruginosa interacts with the airway epithelial cells of CF patients, notably by activating the TLR5 signaling pathway through its virulence factor, flagellin. This activation, dependent on p38 MAPK and NF-kB, leads to an increase in TMPRSS2 which could regulate SARS-CoV2 infectivity.
Paper: Flagellin From Pseudomonas aeruginosa Modulates SARS-CoV-2 Infectivity in Cystic Fibrosis Airway Epithelial Cells by Increasing TMPRSS2 Expression. Manon Ruffin, et al. Front Immunol. 2021;12:714027. PMC8688244, F5
Pathway figure: Flagellin From Pseudomonas aeruginosa Modulates SARS-CoV-2 Infectivity in Cystic Fibrosis Airway Epithelial Cells by Increasing TMPRSS2 Expression
